RHEA:31719: 11alpha-hydroxy-beta-amyrin + reduced [NADPH--hemoprotein reductase] + O2 = 11-oxo-beta-amyrin + oxidized [NADPH--hemoprotein reductase] + 2 H2O + H(+)

Left side:
- 11alpha-hydroxy-beta-amyrin [11α-hydroxy-β-amyrin]: CHEBI:63177; formula C30H50O2, charge 0; SMILES CC1(C)CC[C@]2(C)CC[C@]3(C)C(=C[C@@H](O)[C@@H]4[C@@]5(C)CC[C@H](O)C(C)(C)[C@@H]5CC[C@]43C)[C@@H]2C1
- reduced [NADPH--hemoprotein reductase]: GENERIC:11964; reactive part FMNH2 (CHEBI:57618)
- O2 [dioxygen]: CHEBI:15379; formula O2, charge 0; SMILES O=O
Right side:
- 11-oxo-beta-amyrin [11-oxo-β-amyrin]: CHEBI:63184; formula C30H48O2, charge 0; SMILES CC1(C)CC[C@]2(C)CC[C@]3(C)C(=CC(=O)[C@@H]4[C@@]5(C)CC[C@H](O)C(C)(C)[C@@H]5CC[C@]43C)[C@@H]2C1
- oxidized [NADPH--hemoprotein reductase]: GENERIC:11965; reactive part FMN (CHEBI:58210)
- H(+) [hydron]: CHEBI:15378; formula H, charge 1; SMILES [H+]
- 2 x H2O [water]: CHEBI:15377; formula H2O, charge 0; SMILES O
Reaction SMILES (left to right): [H][C@]12[C@H](O)C=C3[C@]4([H])CC(C)(C)CC[C@]4(C)CC[C@@]3(C)[C@]1(C)CC[C@@]1([H])C(C)(C)[C@@H](O)CC[C@]21C.CC1=C(C)C=C2C(=C1)NC1=C(NC(=O)NC1=O)N2C[C@H](O)[C@H](O)[C@H](O)COP(=O)([O-])[O-].O=O>>[H][C@]12C(=O)C=C3[C@]4([H])CC(C)(C)CC[C@]4(C)CC[C@@]3(C)[C@]1(C)CC[C@@]1([H])C(C)(C)[C@@H](O)CC[C@]21C.CC1=C(C)C=C2C(=C1)/N=C1/C(=O)[N-]C(=O)N=C1N2C[C@H](O)[C@H](O)[C@H](O)COP(=O)([O-])[O-].[H]O[H].[H]O[H].[H+]
Status: approved, chemically balanced.
Cross-references: MetaCyc RXN-12682; KEGG R09816
Comment: RHEA:31719 part of RHEA:31711.

Enzymes curated in Swiss-Prot (1 proteins, 1 organisms):
- Glycyrrhiza uralensis (Chinese licorice) (Glycyrrhiza shiheziensis): CYP88D6, Beta-amyrin 11-oxidase (B5BSX1; experimental; PMID:18779566)

Literature: PMID:18779566
